Avascular Necrosis of Femur Head
Organism: Homo sapiens
Source: DisGeNet, disease

Members (3):
COL2A1, POMC, TRPV4